Pathway figure: Cluster-guided pathway analysis of the response map
Paper: Perturbation biology nominates upstream–downstream drug combinations in RAF inhibitor resistant melanoma cells. Anil Korkut, et al. eLife. 2015;4:e04640. PMC4539601, SF2_2
Text mining of the figure suggests these Homo sapiens genes: C2, CDH1, C3, PBK, CTNNB1, JUN, BAD, BCL2, EBP, C6, C5, SRC, PCNA, RS1, ATR, EGFR, BRAF, ATM, MT-CO2, BID

Caption: We extracted the signaling interactions between the proteomic entities that fell into each cluster. The signaling interactions within each proteomic cluster are extracted from the Pathway Commons 2 database using the PERA algorithm. Here, we simplified the pathway diagrams by removing the post-translational modifications and merging the nodes associated with identical genes (e.g., AKTpT308, AKTpS473, and AKT are merged to AKT node). The resulting diagrams display the known pathways associated with proteomic response clusters. The cluster-guided pathway analysis suggests that functionally related proteins (i.e., proteins on the same or related pathways) are enriched in distinct clusters. The phospho-proteomic entities on MAPK and PI3K/AKT pathways are enriched in cluster 1 (C1) of the response map. The total protein measurements related to MAPK and PI3K/AKT pathways are enriched in a related but distinct cluster (C2). The level of various apoptotic proteins increase in response to most targeted drugs and form another distinct cluster (C4). Interestingly, EGFR (Both phospho and total level) and a set of EGFR related docking proteins (e.g., SHC, 14-3-3-β) are also enriched in C4 possibly due to the increase in the expression of those entities in response to targeted drugs such as MEKi and PI3Ki. The observed increase in EGFR level suggests a potential feedback loop that emerges from downstream elements of MAPK and PI3K/AKT pathways, which are targeted by multiple agents in this study.DOI: http://dx.doi.org/10.7554/eLife.04640.010
